Caption: A: Double Fork Convergence Model. (i) Two replication forks converge on an ICL and stall 20–40 nt away from it. (ii) Removal of the CMG helicase by BRCA1 allows one of the leading strands to approach within 1 nt of the ICL (−1). (iii) Activation of the FA pathway leads to ubiquitylation of FANCD2-I, which is required for unhooking of the ICL by SLX4/ERCC1-XPF and possibly other nucleases. The position of these incisions have not been determined, and the amount of duplex surrounding the ICL is unknown. (iv) The unhooked ICL could then be further processed by exonucleases to trim the duplex around the ICL, making it more amenable to bypass by DNA polymerases. (v, vi) An insertion polymerase inserts nucleotide(s) opposite the ICL and an extension polymerase extends the insertion product further. (vi) Ligation to downstream Okazaki fragments restores one daughter duplex, and (vii) is used to restore the other duplex by HR. The ICL remnant on one strand is likely removed by NER to complete the repair of both daughter duplexes. B: ICL traverse model. (i) A single fork collides with the ICL, and (ii) in a FANCM/MHF dependent manner ‘traverses’ the ICL to continue replication on the other side of the crosslink without unhooking it. The later steps of this pathway are not known, but could involve incisions and TLS for post-replicative repair.
Paper: Involvement of Translesion Synthesis DNA Polymerases in DNA Interstrand Crosslink Repair. Upasana Roy, et al. DNA Repair (Amst). ;44:33-41. PMC5524570, F1
Pathway figure: Involvement of Translesion Synthesis DNA Polymerases in DNA Interstrand Crosslink Repair
